Left side:
- (13S)-hydroperoxy-(9Z,11E,15Z)-octadecatrienoate [(9Z,11E,13S,15Z)-13-hydroperoxyoctadeca-9,11,15-trienoate]: CHEBI:58757; formula C18H29O4, charge -1; SMILES CC/C=C\C[C@@H](/C=C/C=C\CCCCCCCC(=O)[O-])OO
Right side:
- (9Z,11E)-12-(1'-hydroxy-3'Z-hexenyloxy)-dodecadienoate [(9Z,11E,3'Z)-12-(1'-hydroxy-3'-hexenyloxy)-9,11-dodecadienoate(1−)]: CHEBI:233514; formula C18H29O4, charge -1; SMILES CC/C=C\CC(O)O/C=C/C=C\CCCCCCCC(=O)[O-]
Reaction SMILES (left to right): CC/C=C\C[C@@H](/C=C/C=C\CCCCCCCC(=O)[O-])OO>>CC/C=C\CC(O)O/C=C/C=C\CCCCCCCC(=O)[O-]
Status: approved, chemically balanced.

Enzymes curated in Swiss-Prot (1 proteins, 1 organisms):
- Psidium guajava (Guava) (Psidium pyriferum): HPL, Fatty acid 13-hydroperoxide lyase, chloroplastic (Q9AUD8; physiological direction left-to-right; experimental; PMID:10941871, PMID:14984738)

Literature: PMID:14984738, PMID:10941871, PMID:17049304

These participants make up RHEA:83919: (13S)-hydroperoxy-(9Z,11E,15Z)-octadecatrienoate = (9Z,11E)-12-(1'-hydroxy-3'Z-hexenyloxy)-dodecadienoate
